Data on one enzyme class from the literature (BRENDA) (part 5 of 6)
Reaction: geranyl diphosphate + isopentenyl diphosphate = diphosphate + (2E,6E)-farnesyl diphosphate
Substrates and products in Sus scrofa: geranyl diphosphate + isopentenyl diphosphate -> diphosphate + farnesyl diphosphate [Cornforth 1966]; (Z)-ethynyldimethylallyl diphosphate + isopentenyl diphosphate -> (Z)-ethynylfarnesyl diphosphate + diphosphate (product: sole product with wild-type, yield is 21.9% Z-ethynylfarnesyl diphosphate, compared with 100% for the reaction of dimethylallyl diphosphate with isopentenyl diphosphate) [Nagaki 2009a]; vinyldimethylallyl diphosphate + isopentenyl diphosphate -> vinylgeranyl diphosphate + vinylfarnesyl diphosphate + diphosphate (product: 14.3% vinylgeranyl diphosphate plus 23.3% vinylfarnesyl diphosphate, compared with 100% for the reaction of dimethylallyl diphosphate with isopentenyl diphosphate) [Nagaki 2009a]; methoxymethoxydimethylallyl diphosphate + isopentenyl diphosphate -> methoxymethoxygeranyl diphosphate + diphosphate (product: yield is 1% methoxymethoxygeranyl diphosphate, compared with 100% for the reaction of dimethylallyl diphosphate with isopentenyl diphosphate) [Nagaki 2009b]; propoxygeranyl diphosphate + isopentenyl diphosphate -> propoxyfarnesyl diphosphate + diphosphate (product: yield is 62% methoxymethoxygeranyl diphosphate, compared with 100% for the reaction of dimethylallyl diphosphate with isopentenyl diphosphate) [Nagaki 2009b]; cyclohexylideneethyl diphosphate + isopentenyl diphosphate -> 10-cyclohexyliden-3,7-dimethyldeca-2,6-dien-1-ol + ? (product: double condensation product, relative yield 3.0%) [Nagaki 2009c]; dimethylallyl diphosphate + isopentenyl diphosphate -> diphosphate + geranyl diphosphate (product: relative yield 100%) [Nagaki 2009c]; geranyl diphosphate + 2-cyclohexenylethyl diphosphate -> (S)-geranylcyclohexylideneethyl diphosphate + diphosphate (product: relative yield 42.2%) [Nagaki 2009c]
Source tissue in Sus scrofa: liver [Nagaki 2009a, Nagaki 2009b, Nagaki 2009c]
Variants in Sus scrofa: Y81D (contrary to wild-type, reaction of (Z)-ethynyldimethylallyl diphosphate plus isopentenyl diphosphate yields a mixture of products ethynylgeranyl, ethynylfarnesyl, and ethynylgeranylgeranyl diphosphates) [Nagaki 2009a]
Natural substrates and products in Zea mays: geranyl diphosphate + isopentenyl diphosphate -> diphosphate + (2E,6E)-farnesyl diphosphate [Richter 2015]
Substrates and products in Zea mays: FPPS2 has barely detectable geranyl geranyl diphosphate synthase activity [Richter 2015]; isoform FPPS3 with a His-tag at the N-terminus displays a low level of geranyl geranyl diphosphate synthase activity [Richter 2015]
Expression in Zea mays: up-regulated (isoform FPPS3 is strongly induced in leaves after Spodoptera littoralis elicitor treatment) [Richter 2015]
Subunits in Zea mays: x * 40700, isoform FPPS2, calculated from amino acid sequence [Richter 2015]; x * 40800, isoform FPPS3, calculated from amino acid sequence [Richter 2015]
Molecular weight in Zea mays: 40700 Da [Richter 2015]; 40800 Da [Richter 2015]
Purification in Zea mays: Ni-NTA column chromatography [Richter 2015]
Substrates and products in Escherichia coli: dimethylallyl diphosphate + isopentenyl diphosphate -> diphosphate + geranyl diphosphate (when (R)-[2-2H]IPP is a substrate for chain elongation, no deuterium is found in the chain elongation products. In contrast, the deuterium in (S)-[2-2H]IPP is incorporated into all of the products. Thus, the pro-R hydrogen at C2 of IPP is lost when the E- and Z-double bond isomers are formed) [Thulasiram 2006]; geranyl diphosphate + isopentenyl diphosphate -> diphosphate + trans,trans-farnesyl diphosphate (small amounts of neryl diphosphate, (Z,E)-farnesyl diphosphate are formed along with the E-isomers. When (R)-[2-2H]IPP is a substrate for chain elongation, no deuterium is found in the chain elongation products. In contrast, the deuterium in (S)-[2-2H]IPP is incorporated into all of the products. Thus, the pro-R hydrogen at C2 of IPP is lost when the E- and Z-double bond isomers are formed) [Thulasiram 2006]; (2E,6E)-farnesyl diphosphate + 5 isopentenyl diphosphate -> 5 diphosphate + all-trans-octaprenyl diphosphate [Takahashi 2018]
Function in Escherichia coli: malfunction (slow growth of an Escherichia coli ispA null mutant lacking farnesyl diphosphate synthase. The growth rates of ispA mutant-transformants harboring a medium-copy number plasmid that carries ispA is almost the same as that of the wild-type strain) [Takahashi 2018]
Cloning in Escherichia coli: hexahistidine-tagged octaprenyl diphosphate synthase [Takahashi 2018]
Purification in Escherichia coli: hexahistidine-tagged octaprenyl diphosphate synthase [Takahashi 2018]
Natural substrates and products in Phaffia rhodozyma: geranyl diphosphate + isopentenyl diphosphate -> diphosphate + (2E,6E)-farnesyl diphosphate [Alcaino 2014]; isopentenyl diphosphate + dimethylallyl diphosphate -> diphosphate + geranyl diphosphate [Alcaino 2014]
Subunits in Phaffia rhodozyma: x * 40240, calculated from amino acid sequence [Alcaino 2014]
Molecular weight in Phaffia rhodozyma: 40240 Da [Alcaino 2014]
Cloning in Phaffia rhodozyma: expressed in Escherichia coli BL21 cells [Alcaino 2014]
Function in Catharanthus roseus: physiological function (both transient and stable overexpression of geranyl(geranyl) diphosphate synthase G(G)PPS and coexpression of G(G)PPS plus geraniol synthase GES significantly enhances the accumulation of secologanin, which in turn elevates the levels of monomeric monoterpene indole alkaloids. Transgenic plants exhibit increased levels of root alkaloid ajmalicine. The dimeric alkaloid vinblastine is enhanced only in G(G)PPS but not in G(G)PPS plus GES transgenic lines, correlating with transcript levels of peroxidase PRX1 involved in coupling of vindoline and catharanthine into 3',4'-anhydrovinblastine) [Kumar 2018]
Localisation in Catharanthus roseus: peroxisome [Thabet 2011]
Subunits in Catharanthus roseus: x * 39900, calculated from amino acid sequence [Thabet 2011]
Molecular weight in Catharanthus roseus: 39900 Da (x * 39900, calculated from amino acid sequence) [Thabet 2011]
Cloning in Catharanthus roseus: expressed in Saccharomyces cerevisiae [Thabet 2011]
Natural substrates and products in Plasmodium falciparum: (2E,6E)-farnesyl diphosphate + isopentenyl diphosphate -> diphosphate + geranylgeranyl diphosphate (reaction of EC 2.5.1.29, bifunctional farnesyl/geranylgeranyl diphosphate synthase) [Gisselberg 2018]; geranyl diphosphate + isopentenyl diphosphate -> diphosphate + (2E,6E)-farnesyl diphosphate (bifunctional farnesyl/geranylgeranyl diphosphate synthase) [Gisselberg 2018]
Inhibitors (-) in Plasmodium falciparum: MMV019313 (the inhibitor is highly selective for Plasmodium falciparum FPPS/GGPPS and shows no activity against human farnesyl diphosphate synthase or geranylgeranyl diphosphate synthase. Inhibition of the bifunctional farnesyl/geranylgeranyl diphosphate synthase by MMV019313, but not bisphosphonates, is disrupted in an S228T variant, demonstrating that MMV019313 and bisphosphonates have distinct modes-of-inhibition. Inhibition occurs via a new small molecule binding site) [Gisselberg 2018]
Function in Plasmodium falciparum: drug target (antimalarial drug target) [Gisselberg 2018]; metabolism (the bifunctional farnesyl/geranylgeranyl diphosphate synthase (FPPS/GGPPS) is a key branchpoint enzyme in isoprenoid biosynthesis in Plasmodium falciparum (malaria) parasites) [Gisselberg 2018]
Variants in Plasmodium falciparum: s228T (inhibition of the bifunctional farnesyl/geranylgeranyl diphosphate synthase by MMV019313, but not bisphosphonates, is disrupted in an S228T variant) [Gisselberg 2018]
Substrates and products in Arabidopsis thaliana: (2E,6E)-farnesyl diphosphate + isopentenyl diphosphate -> diphosphate + geranylgeranyl diphosphate (reaction of EC 2.5.1.29, the enzyme catalyze the sequential head-to-tail addition of three C5 molecules of isopentenyl diphosphate to dimethylallyl diphosphate with the concomitant release of pyrophosphate) [Barja 2020]; dimethylallyl diphosphate + isopentenyl diphosphate -> diphosphate + geranyl diphosphate (reaction of EC 2.5.1.1, the enzyme catalyze the sequential head-to-tail addition of three C5 molecules of isopentenyl diphosphate to dimethylallyl diphosphate with the concomitant release of pyrophosphate) [Barja 2020]; geranyl diphosphate + isopentenyl diphosphate -> diphosphate + (2E,6E)-farnesyl diphosphate (the enzyme catalyze the sequential head-to-tail addition of three C5 molecules of isopentenyl diphosphate to dimethylallyl diphosphate with the concomitant release of pyrophosphate) [Barja 2020]
Specific activity in Arabidopsis thaliana: a fast and inexpensive spectrophotometric protocol is described for determining the kinetic parameters of SC-PTs in purified enzyme preparations, using an adapted assay for diphosphate quantification [Barja 2020]
Function in Arabidopsis thaliana: metabolism (produces geranylgeranyl diphosphate for the synthesis of carotenoids in the chloroplast) [Barja 2020]
Localisation in Arabidopsis thaliana: chloroplast [Barja 2020]
Substrates and products in Anthonomus grandis: dimethylallyl diphosphate + 2 isopentenyl diphosphate -> (E,E)-farnesyl diphosphate + 2 diphosphate [Taban 2009]
Subunits in Anthonomus grandis: dimer (2 * 50000, calculated, 2 * 47000, SDS-PAGE) [Taban 2009]
Molecular weight in Anthonomus grandis: 47000 Da (2 * 50000, calculated, 2 * 47000, SDS-PAGE) [Taban 2009]; 50000 Da (2 * 50000, calculated, 2 * 47000, SDS-PAGE) [Taban 2009]; 103000 Da (SDS-PAGE after cross-linking with dimethyl suberimidate) [Taban 2009]
Crystal structure in Anthonomus grandis: molecular modeling of structure based on PDB file 1FPS [Taban 2009]
Cloning in Anthonomus grandis: expression in Escherichia coli [Taban 2009]
Natural substrates and products in Penicillium brevicompactum: geranyl diphosphate + isopentenyl diphosphate -> diphosphate + (2E,6E)-farnesyl diphosphate [Sharifirad 2016]
Localisation in Penicillium brevicompactum: cytosol [Sharifirad 2016]
Subunits in Penicillium brevicompactum: x * 39718, calculated from amino acid sequence [Sharifirad 2016]
Molecular weight in Penicillium brevicompactum: 39700 Da [Sharifirad 2016]
pI in Penicillium brevicompactum: 5.2 (calculated from amino acid sequence) [Sharifirad 2016]
Cloning in Penicillium brevicompactum: expressed in Saccharomyces cerevisiae strain Y21258 [Sharifirad 2016]
Expression in Sanghuangporus baumii: up-regulated (expression in 11 and 13 days mycelia is upregulated 49.3fold and 125.4fold, respectively, compared with 9 days mycelia controls) [Wang 2020]
Source tissue in Sanghuangporus baumii: mycelium [Wang 2020]
Molecular weight in Sanghuangporus baumii: 40730 Da (calculated from sequence) [Wang 2020]
pI in Sanghuangporus baumii: 5.13 (calculated from sequence) [Wang 2020]
Cloning in Sanghuangporus baumii: expressed in Escherichia coli BL21 [Wang 2020]
Function in Giardia intestinalis: drug target (farnesyl diphosphate synthase is in a branching point in sterol metabolic pathways. It is a key enzyme in the mevalonate pathway and a good candidate for drug design) [Gadelha 2020]; evolution (Giardia and Leishmania farnesyl diphosphate synthase enzymes are phylogenetically distant but display conserved protein signatures. The nitrogen-containing bisphosphonates effect on farnesyl diphosphate synthase is more pronounced in Leishmania than Giardia. This might be due to general differences in metabolism and differences in the farnesyl diphosphate synthase catalytic site) [Gadelha 2020]; malfunction (inhibition of the enzyme by nitrogen-containing bisphosphonates (N-BPs) can cause a shortage of geranyl diphosphate, farnesyl diphosphate and geranylgeranyl diphosphate, which are intermediate metabolites involved in the regulation of cellular functions and homeostasis. A shortage of farnesyl diphosphate can cause failure in the isoprenylation of proteins as well as the nuclear lamina and Rab GTPases that are anchored in the intracellular region of the plasma membrane. The nuclear lamina and Rab GTPases interfere with the vesicular transport, endocytosis and exocytosis. Deficits in the synthesis of dolichol interfere with asparagine (N)-linked glycosylation that regulates numerous cellular activities such as glycoprotein quality control, intracellular trafficking and cell-cell communications (disorganization of intracellular membranes culminating in Leishmania apoptosis)) [Gadelha 2020]; metabolism (farnesyl diphosphate synthase is in a branching point in sterol metabolic pathways. It is a key enzyme in the mevalonate pathway) [Gadelha 2020]
Source tissue in Giardia intestinalis: trophozoite [Gadelha 2020]
Function in Leishmania infantum: drug target (farnesyl diphosphate synthase is in a branching point in sterol metabolic pathways. It is a key enzyme in the mevalonate pathway and a good candidate for drug design) [Gadelha 2020]; evolution (Giardia and Leishmania farnesyl diphosphate synthase enzymes are phylogenetically distant but display conserved protein signatures. The nitrogen-containing bisphosphonates effect on farnesyl diphosphate synthase is more pronounced in Leishmania than Giardia. This might be due to general differences in metabolism and differences in the farnesyl diphosphate synthase catalytic site) [Gadelha 2020]; malfunction (inhibition of the enzyme by nitrogen-containing bisphosphonates (N-BPs) can cause a shortage of geranyl diphosphate, farnesyl diphosphate and geranylgeranyl diphosphate, which are intermediate metabolites involved in the regulation of cellular functions and homeostasis. A shortage of farnesyl diphosphate can cause failure in the isoprenylation of proteins as well as the nuclear lamina and Rab GTPases that are anchored in the intracellular region of the plasma membrane. The nuclear lamina and Rab GTPases interfere with the vesicular transport, endocytosis and exocytosis. Deficits in the synthesis of dolichol interfere with asparagine (N)-linked glycosylation that regulates numerous cellular activities such as glycoprotein quality control, intracellular trafficking and cell-cell communications (disorganization of intracellular membranes culminating in Leishmania apoptosis)) [Gadelha 2020]; metabolism (farnesyl diphosphate synthase is in a branching point in sterol metabolic pathways. It is a key enzyme in the mevalonate pathway) [Gadelha 2020]
Source tissue in Leishmania infantum: promastigote [Gadelha 2020]
Substrates and products in Acyrthosiphon pisum: dimethylallyl diphosphate + isopentenyl diphosphate -> (E,E)-farnesyl diphosphate + geranyl diphosphate + diphosphate (product: ratio geranyl diphosphate/farnesyl diphosphate is about 2:1) [Vandermoten 2009]
Variants in Acyrthosiphon pisum: L110A (complete loss of activity) [Vandermoten 2009]; L110W (about 50% decrease in reaction rate, increase in production of geranyl diphosphate) [Vandermoten 2009]; Q107E (increase in production of geranyl diphosphate) [Vandermoten 2009]; Q107F (increase in production of farnesyl diphosphate) [Vandermoten 2009]
Crystal structure in Acyrthosiphon pisum: molecular dynamics simulations for wild-type and mutants Q107E, L110W, Q107F, Q107F/L110A, L110A [Vandermoten 2009]
Natural substrates and products in Actinidia arguta: geranyl diphosphate + isopentenyl diphosphate -> diphosphate + (2E,6E)-farnesyl diphosphate [Deng 2016]
Variants in Actinidia arguta: K197E (the mutant prefers producing geranyl diphsophate) [Deng 2016]
Cloning in Actinidia arguta: expressed in Saccharomyces cerevisiae [Deng 2016]
Natural substrates and products in Choristoneura fumiferana: dimethylallyl diphosphate + isopentenyl diphosphate -> diphosphate + geranyl diphosphate (the enzyme catalyzes the condensation of two molecules of isopentenyl diphosphate with dimethylallyl diphosphate to generate the C15 product (2E,6E)-farnesyl diphosphate, reaction of EC 2.5.1.1) [Picard 2018]; geranyl diphosphate + isopentenyl diphosphate -> diphosphate + (2E,6E)-farnesyl diphosphate (the enzyme catalyzes the condensation of two molecules of isopentenyl diphosphate with dimethylallyl diphosphate to generate the C15 product (2E,6E)-farnesyl diphosphate) [Picard 2018]
Function in Choristoneura fumiferana: metabolism (the enzyme plays a key role in the biosynthesis of the morphogenetic and gonadotropic juvenile hormone) [Picard 2018]
Crystal structure in Choristoneura fumiferana: microbatch-under-oil method, crystal structures of apoenzyme, ligand-bound enzyme, and inhibitor-bound structures [Picard 2018]
Substrates and products in Gallus gallus: geranyl diphosphate + isopentenyl diphosphate -> diphosphate + farnesyl diphosphate [Bartlett 1985]
Specific activity in Gallus gallus: 1.85 µmol/min/mg [Bartlett 1985]
Source tissue in Gallus gallus: liver [Bartlett 1985]
Purification in Gallus gallus: ammonium sulfate, affinity chromatography [Bartlett 1985]
Natural substrates and products in Saccharomyces cerevisiae BY4741: dimethylallyl diphosphate + isopentenyl diphosphate -> diphosphate + geranyl diphosphate (reaction of EC 2.5.1.1. the enzyme catalyzes the sequential condensation of two molecules of isopentenyl diphosphate (IPP) with dimethylallyl diphosphate (DMAPP), producing geranyl diphosphate (GPP) and farnesyl diphosphate) [Rubat 2017]; dimethylallyl diphosphate + isopentenyl diphosphate -> diphosphate + geranyl diphosphate (the enzyme catalyzes the sequential condensation of two molecules of isopentenyl diphosphate with dimethylallyl diphosphate, producing geranyl diphosphate and farnesyl diphosphate) [Rubat 2017]; geranyl diphosphate + isopentenyl diphosphate -> diphosphate + (2E,6E)-farnesyl diphosphate (the enzyme catalyzes the sequential condensation of two molecules of isopentenyl diphosphate (IPP) with dimethylallyl diphosphate (DMAPP), producing geranyl diphosphate (GPP) and farnesyl diphosphate) [Rubat 2017]; geranyl diphosphate + isopentenyl diphosphate -> diphosphate + (2E,6E)-farnesyl diphosphate (the enzyme catalyzes the sequential condensation of two molecules of isopentenyl diphosphate with dimethylallyl diphosphate, producing geranyl diphosphate and farnesyl diphosphate) [Rubat 2017]
Natural substrates and products in Artemisia spiciformis: dimethylallyl diphosphate + isopentenyl diphosphate -> diphosphate + geranyl diphosphate (the enzyme catalyzes the condensation of two molecules of isopentenyl diphosphate with dimethylallyl diphosphate to generate the C15 product (2E,6E)-farnesyl diphosphate, reaction of EC 2.5.1.1) [Lee 2017]; geranyl diphosphate + isopentenyl diphosphate -> diphosphate + (2E,6E)-farnesyl diphosphate (the enzyme catalyzes the condensation of two molecules of isopentenyl diphosphate with dimethylallyl diphosphate to generate the C15 product (2E,6E)-farnesyl diphosphate) [Lee 2017]
Variants in Artemisia spiciformis: Artemisia tridentata ssp. spiciformis farnesyl diphosphate synthase (FPPase) and chrysanthemyl diphosphate synthase (CPPase) are closely related proteins. Farnesyl diphosphate synthase catalyzes the chain elongation of dimethylallyl diphosphate to farnesyl diphosphate by sequential addition of two molecules of isopentenyl diphosphate, while chrysanthemyl diphosphate synthase catalyzes chain elongation of dimethylallyl diphosphate to geranyl diphosphate along with condensation of two molecules of dimethylallyl diphosphate to give irregular isoprenoid carbon skeletons with cyclopropane, branched, and cyclobutane structures. Stepwise replacement of the helices and loops surrounding the active site of farnesyl diphosphate synthase by the corresponding regions from chrysanthemyl diphosphate synthase results in the gradual metamorphosis of the selective efficient chain elongation enzyme to a promiscuous relative that inefficiently catalyzes chain elongation and cyclopropanation/branching/cyclobutanation reactions. The initial replacements shift the preference for synthesis of farnesyl diphosphate to geranyl diphosphate, accompanied by a moderate loss in catalytic efficiency. Formation of irregular products only becomes competitive with chain elongation upon replacement of helix VIII [Lee 2017]
Substrates and products in Artemisia tridentata: dimethylallyl diphosphate + isopentenyl diphosphate -> diphosphate + geranyl diphosphate (when (R)-[2-2H]IPP is a substrate for chain elongation, no deuterium is found in the chain elongation products. In contrast, the deuterium in (S)-[2-2H]IPP is incorporated into all of the products. Thus, the pro-R hydrogen at C2 of IPP is lost when the E- and Z-double bond isomers are formed) [Thulasiram 2006]; geranyl diphosphate + isopentenyl diphosphate -> diphosphate + trans,trans-farnesyl diphosphate (small amounts of neryl diphosphate, (Z,E)-farnesyl diphosphate are formed along with the E-isomers. When (R)-[2-2H]IPP is a substrate for chain elongation, no deuterium is found in the chain elongation products. In contrast, the deuterium in (S)-[2-2H]IPP is incorporated into all of the products. Thus, the pro-R hydrogen at C2 of IPP is lost when the E- and Z-double bond isomers are formed) [Thulasiram 2006]
Inhibitors (-) in Rattus norvegicus: alendronate (twelve weeks of alendronate treatment attenuates the left ventricular weight to body weight ratio, hydroxyproline content, collagen deposition in the interstitia, and gene expression of atrial natriuretic peptide, B-type natriuretic peptide, and procollagen type I/III in the SHR left ventricle, all of which are significantly higher in spontaneously hypertensive rats than in control rats. Long-term treatment with inhibitor significantly reduces RhoA activation, ERK phosphorylation, and TGF-b1 expression in the spontaneously hypertensive rat left ventricle, all ofwhich were upregulated more in spontaneously hypertensive rats than in control rats) [Li 2010]
Function in Rattus norvegicus: physiological function (twelve weeks of treatment with inhibitor alendronate attenuates the left ventricular weight to body weight ratio, hydroxyproline content, collagen deposition in the interstitia, and gene expression of atrial natriuretic peptide, B-type natriuretic peptide, and procollagen type I/III in the SHR left ventricle, all of which are significantly higher in spontaneously hypertensive rats than in control rats. Long-term treatment with inhibitor significantly reduces RhoA activation, ERK phosphorylation, and TGF-b1 expression in the spontaneously hypertensive rat left ventricle, all ofwhich were upregulated more in spontaneously hypertensive rats than in control rats) [Li 2010]
Application in Rattus norvegicus: medicine (chronic treatment with an FPPS inhibitor attenuates the development of cardiac hypertrophy and fibrosis) [Li 2010]

Enzyme: EC 2.5.1.10: (2E,6E)-farnesyl diphosphate synthase.
Protein in Sus scrofa: studied in [Cornforth 1966]; bifunctional geranyl diphosphate synthase EC 2.5.1.1 and farnesyl diphosphate synthase EC 2.5.1.10 [Nagaki 2009a, Nagaki 2009b, Nagaki 2009c]
Protein in Zea mays: inbred line B73 and hybrid line Delprim [Richter 2015]
Names used in Zea mays: FPPS2 (isoform) [Richter 2015]; FPPS3 (isoform) [Richter 2015]
Protein in Escherichia coli: studied in [Thulasiram 2006]; ispA (P22939) (K12 strain SF5) [Takahashi 2018]
Names used in Escherichia coli: farnesyl diphosphate synthase [Thulasiram 2006]; IspA [Takahashi 2018]
Protein in Phaffia rhodozyma: FPS (X5DUM0) [Alcaino 2014]
Names used in Phaffia rhodozyma: farnesyl pyrophosphate synthase [Alcaino 2014]; FPP-synthase [Alcaino 2014]; FPPS [Alcaino 2014]; FPS [Alcaino 2014]
Protein in Catharanthus roseus: GGPS1 (Q42698) (Madagascar periwinkle) [Thabet 2011]; GGPS1 (Q42698) [Kumar 2018]
Names used in Catharanthus roseus: farnesyl-diphosphate synthase [Thabet 2011]; FPS [Thabet 2011]
Protein in Plasmodium falciparum: PF3D7_1128400 (Q8II79) [Gisselberg 2018]
Names used in Plasmodium falciparum: bifunctional farnesyl/geranylgeranyl diphosphate synthase [Gisselberg 2018]; FPPS/GGPPS [Gisselberg 2018]
Protein in Arabidopsis thaliana: GGPPS1 (P34802) [Barja 2020]
Names used in Arabidopsis thaliana: At4g36810 [Barja 2020]; GGPPS11 [Barja 2020]
Protein in Anthonomus grandis: studied in [Taban 2009]
Protein in Penicillium brevicompactum: G0ZGT0 [Sharifirad 2016]
Names used in Penicillium brevicompactum: FDS [Sharifirad 2016]
Protein in Sanghuangporus baumii: A0A5P8U0M0 [Wang 2020]
Names used in Sanghuangporus baumii: farnesyl diphosphate synthase [Wang 2020]; FPS [Wang 2020]
Protein in Giardia intestinalis: GL50803_006633 (A8B433) [Gadelha 2020]
Names used in Giardia intestinalis: farnesyl diphosphate synthase [Gadelha 2020]; FPPS [Gadelha 2020]
Protein in Leishmania infantum: FPPS (E9AH04) [Gadelha 2020]
Names used in Leishmania infantum: farnesyl diphosphate synthase [Gadelha 2020]; FPPS [Gadelha 2020]
Protein in Acyrthosiphon pisum: Q1X877 (dual geranyl/farnesyl diphosphate synthase) [Vandermoten 2009]
Protein in Actinidia arguta: studied in [Deng 2016]
Names used in Actinidia arguta: farnesyl pyrophosphate synthase [Deng 2016]; FPPS [Deng 2016]; LS1 [Deng 2016]
Protein in Choristoneura fumiferana: Q1XAB1 [Picard 2018]
Names used in Choristoneura fumiferana: FPPS2 [Picard 2018]
Protein in Gallus gallus: studied in [Bartlett 1985]
Protein in Saccharomyces cerevisiae BY4741: ERG20 (P08524) (S288c-derivative laboratory strain) [Rubat 2017]
Protein in Artemisia spiciformis: FDS-1 (Q7XYS9) [Lee 2017]
Names used in Artemisia spiciformis: FPPase [Lee 2017]
Protein in Artemisia tridentata: studied in [Thulasiram 2006]
Names used in Artemisia tridentata: farnesyl diphosphate synthase [Thulasiram 2006]
Protein in Rattus norvegicus: studied in [Li 2010]

References:
[Cornforth 1966] Cornforth, J.W.; Cornforth, R.H.; Popjak, G.; Yengoyan, L. Studies on the biosynthesis of cholesterol. XX. Steric course of decarboxylation of 5-pyrophosphomevalonate and of the carbon to carbon bond formation in the biosynthesis of farnesyl pyrophosphate (1966), J. Biol. Chem., 241, 3970-3987.
[Bartlett 1985] Bartlett, D.L.; King, C.H.R.; Poulter, C.D. Purification of farnesylpyrophosphate synthetase by affinity chromatography (1985), Methods Enzymol., 110, 171-184.
[Thulasiram 2006] Thulasiram, H.V.; Poulter, C.D. Farnesyl diphosphate synthase: the art of compromise between substrate selectivity and stereoselectivity (2006), J. Am. Chem. Soc., 128, 15819-15823.
[Taban 2009] Taban, A.H.; Tittiger, C.; Blomquist, G.J.; Welch, W.H. Isolation and characterization of farnesyl diphosphate synthase from the cotton boll weevil, Anthonomus grandis (2009), Arch. Insect Biochem. Physiol., 71, 88-104.
[Li 2010] Li, L.; Chen, G.P.; Yang, Y.; Ye, Y.; Yao, L.; Hu, S.J. Chronic inhibition of farnesyl pyrophosphate synthase attenuates cardiac hypertrophy and fibrosis in spontaneously hypertensive rats (2010), Biochem. Pharmacol., 79, 399-406.
[Vandermoten 2009] Vandermoten, S.; Santini, S.; Haubruge, E.; Heuze, F.; Francis, F.; Brasseur, R.; Cusson, M.; Charloteaux, B. Structural features conferring dual geranyl/farnesyl diphosphate synthase activity to an aphid prenyltransferase (2009), Insect Biochem. Mol. Biol., 39, 707-716.
[Nagaki 2009a] Nagaki, M.; Musashi, T.; Hirano, Y.; Tanaka, H.; Ichita, J.; Maki, Y.; Koyama, T. Substrate specificities of farnesyl diphosphate synthases of Bacillus stearothermophilus and porcine liver with allylic substrate homologs having vinyl or ethynyl group (2009), J. Mol. Catal. B, 59, 163-167.
[Nagaki 2009b] Nagaki, M.; Nakada, M.; Musashi, T.; Kawakami, J.; Endo, T.; Maki, Y.; Koyama, T. Substrate specificities of wild and mutated farnesyl diphosphate synthases: Reactivity of allylic substrate homologs having hydrophilic groups at omega-position (2009), J. Mol. Catal. B, 59, 225-230.
[Nagaki 2009c] Nagaki, M.; Kanno, H.; Musashi, T.; Shimizu, R.; Maki, Y.; Sagami, H.; Koyama, T. Substrate specificities of farnesyl diphosphate synthases from Bacillus stearothermophilus and porcine liver with cyclic substrate homologs (2009), J. Mol. Catal. B, 60, 186-190.
[Thabet 2011] Thabet, I.; Guirimand, G.; Courdavault, V.; Papon, N.; Godet, S.; Dutilleul, C.; Bouzid, S.; Giglioli-Guivarch, N.; Clastre, M.; Simkin, A. The subcellular localization of periwinkle farnesyl diphosphate synthase provides insight into the role of peroxisome in isoprenoid biosynthesis (2011), J. Plant Physiol., 168, 2110-2116.
[Sharifirad 2016] Sharifirad, A.; Mohammadian, S.; Yakhchali, B.; Mehrpooyan, S.; Fatemi, S.S. Characterization of a farnesyl diphosphate synthase gene from Penicillium brevicompactum MUCL 19011 (2016), Biotechnol. Lett., 38, 71-79.
[Deng 2016] Deng, Y.; Sun, M.; Xu, S.; Zhou, J. Enhanced (S)-linalool production by fusion expression of farnesyl diphosphate synthase and linalool synthase in Saccharomyces cerevisiae (2016), J. Appl. Microbiol., 121, 187-195.
[Richter 2015] Richter, A.; Seidl-Adams, I.; Koellner, T.G.; Schaff, C.; Tumlinson, J.H.; Degenhardt, J. A small, differentially regulated family of farnesyl diphosphate synthases in maize (Zea mays) provides farnesyl diphosphate for the biosynthesis of herbivore-induced sesquiterpenes (2015), Planta, 241, 1351-1361.
[Alcaino 2014] Alcaino, J.; Romero, I.; Niklitschek, M.; Sepulveda, D.; Rojas, M.C.; Baeza, M.; Cifuentes, V. Functional characterization of the Xanthophyllomyces dendrorhous farnesyl pyrophosphate synthase and geranylgeranyl pyrophosphate synthase encoding genes that are involved in the synthesis of isoprenoid precursors (2014), PLoS ONE, 9, e96626.
[Kumar 2018] Kumar, S.; Shilpashree, H.; Nagegowda, D. Terpene moiety enhancement by overexpression of geranyl(geranyl) diphosphate synthase and geraniol synthase elevates monomeric and dimeric monoterpene indole alkaloids in transgenic Catharanthus roseus (2018), Front. Plant Sci., 9, 942 .
[Takahashi 2018] Takahashi, H.; Aihara, Y.; Ogawa, Y.; Murata, Y.; Nakajima, K.I.; Iida, M.; Shirai, M.; Fujisaki, S. Suppression of phenotype of Escherichia coli mutant defective in farnesyl diphosphate synthase by overexpression of gene for octaprenyl diphosphate synthase (2018), Biosci. Biotechnol. Biochem., 82, 1003-1010 .
[Gisselberg 2018] Gisselberg, J.E.; Herrera, Z.; Orchard, L.M.; Llinas, M.; Yeh, E. Specific inhibition of the bifunctional farnesyl/geranylgeranyl diphosphate synthase in Malaria parasites via a new small-molecule binding site (2018), Cell Chem. Biol., 25, 185-193 .
[Rubat 2017] Rubat, S.; Varas, I.; Sepulveda, R.; Almonacid, D.; Gonzalez-Nilo, F.; Agosin, E. Increasing the intracellular isoprenoid pool in Saccharomyces cerevisiae by structural fine-tuning of a bifunctional farnesyl diphosphate synthase (2017), FEMS Yeast Res., 17, fox032 .
[Picard 2018] Picard, M.E.; Nisole, A.; Beliveau, C.; Sen, S.; Barbar, A.; Shi, R.; Cusson, M. Structural characterization of a lepidopteran type-II farnesyl diphosphate synthase from the spruce budworm, Choristoneura fumiferana Implications for inhibitor design (2018), Insect Biochem. Mol. Biol., 92, 84-92 .
[Lee 2017] Lee, J.S.; Pan, J.J.; Ramamoorthy, G.; Poulter, C.D. Structure-function studies of Artemisia tridentata farnesyl diphosphate synthase and chrysanthemyl diphosphate synthase by site-directed mutagenesis and morphogenesis (2017), J. Am. Chem. Soc., 139, 14556-14567 .
[Barja 2020] Barja, M.V.; Rodriguez-Concepcion, M. A Simple In vitro assay to measure the activity of geranylgeranyl diphosphate synthase and other short-chain prenyltransferases (2020), Methods Mol. Biol., 2083, 27-38 .
[Wang 2020] Wang, X.; Sun, T.; Sun, J.; Wang, S.; Ma, Y.; Liu, Z.; Zhang, J.; Zhang, G.; Zou, L. Molecular cloning, characterisation, and heterologous expression of farnesyl diphosphate synthase from Sanghuangporus baumii (2020), Mol. Biotechnol., 62, 132-141 .
[Gadelha 2020] Gadelha, A.P.R.; Brigagao, C.M.; da Silva, M.B.; Rodrigues, A.B.M.; Guimaraes, A.C.R.; Paiva, F.; de Souza, W.; Henriques, C. Insights about the structure of farnesyl diphosphate synthase (FPPS) and the activity of bisphosphonates on the proliferation and ultrastructure of Leishmania and Giardia (2020), Parasit. Vectors, 13, 168 .